# serine/threonine-protein kinase ULK3
KEGG ortholog K21358
Symbol: ULK3
EC: 2.7.11.1

## Functional classification
- KEGG Orthology (KO) > Brite Hierarchies > Protein families: metabolism > Protein kinases
- Enzymes > 2. Transferases > 2.7  Transferring phosphorus-containing groups > 2.7.11  Protein-serine/threonine kinases > 2.7.11.1  non-specific serine/threonine protein kinase
- Protein kinases > Serine/threonine kinases: Other > ULK family [OT]

## Genes in model organisms
- Homo sapiens (human): ULK3
- Mus musculus (house mouse): Ulk3
- Drosophila melanogaster (fruit fly): Aduk
- Rattus norvegicus (rat): Ulk3
- Danio rerio (zebrafish): ulk3

## References
- Young AR et al. Autophagy mediates the mitotic senescence transition. Genes Dev 23:798-803 (2009) PMID:19279323
- Maloverjan A et al. Dual function of UNC-51-like kinase 3 (Ulk3) in the Sonic hedgehog signaling pathway. J Biol Chem 285:30079-90 (2010) PMID:20643644
